Category: sodium potassium
Organism: Homo sapiens
Source: Almen2009, functional category of intercellular communication
Parent category: ion channel

Members (14):
KCNK1, KCNK10, KCNK12, KCNK13, KCNK15, KCNK16, KCNK18, KCNK2, KCNK3, KCNK4, KCNK5, KCNK6, KCNK7, KCNK9